Riboflavin biosynthesis in Bartonella henselae (strain ATCC 49882 / DSM 28221 / CCUG 30454 / Houston 1) (Rochalimaea henselae)

Class: Cofactor biosynthesis

Sub-pathway: riboflavin from 2-hydroxy-3-oxobutyl phosphate and 5-amino-6-(D-ribitylamino)uracil
Step 1 of 2: 6,7-dimethyl-8-ribityllumazine synthase, gene ribH (BH07580), UniProt Q9REF4, EC 2.5.1.78
  (2S)-2-hydroxy-3-oxobutyl phosphate + 5-amino-6-(D-ribitylamino)uracil = 6,7-dimethyl-8-(1-D-ribityl)lumazine + phosphate + 2 H2O + H(+) [RHEA:26152]
  Evidence for the pathway: by sequence model
